MNXR187260: reaction in the MetaNetX namespace

Reaction: menadione (MNXM2397) + 2 H2O (WATER) = menadiol (MNXM3658) + H2O2 (MNXM732620)
Mass and charge balanced.
Compounds:
- menadione (MNXM2397; chebi:28869), C11H8O2, charge 0, SMILES CC1=CC(=O)C2=CC=CC=C2C1=O
- H2O (WATER; mnx:WATER), H2O, charge 0, SMILES [H]O[H]
- menadiol (MNXM3658; chebi:6746), C11H10O2, charge 0, SMILES CC1=CC(O)=C2C=CC=CC2=C1O
- H2O2 (MNXM732620; chebi:16240), H2O2, charge 0, SMILES [H]OO[H]
EC numbers: 1.11.1

The same reaction in each source database:
- MetaCyc RXN-19776: menadiol + hydrogen peroxide <=> menadione + 2 H2O
- ModelSEED rxn47089: H2O2 + Menadiol = 2 H2O + Menadione
